Degradation of aromatic compounds in Corynebacterium striatum
Subsystem of iCstr1054FB23 (BioModels MODEL2304270001), a genome-scale metabolic model of Corynebacterium striatum. It holds 10 reactions and 2 genes.

reaction | equation | compartment | EC | gene rule | PMID
3HCINNMH: 3-hydroxycinnamate hydroxylase | 3-hydroxycinnamic acid + H+ + Nicotinamide adenine dinucleotide - reduced + O2 → 2,3-dihydroxicinnamic acid + H2O + Nicotinamide adenine dinucleotide | default | 1.14.13.127 | I6I11_08980 | -
DHCINDO: 2,3-dihydroxycinnamate 1,2-dioxygenase | 2,3-dihydroxicinnamic acid + O2 → H+ + 2-hydroxy-6-ketononatrienedioate | default | 1.13.11.16 | - | -
DHPDO: 3 4 dihydroxyphenylacetate 2 3 dioxygenase | 3-4-Dihydroxyphenylacetate + O2 → 2-Hydroxy-5-carboxymethylmuconate-Semialdehyde + H+ | default | 1.13.11.15 | - | -
CMCMSAD: 4 carboxy 2 hydroxymuconate 6 semialdehyde dehydrogenase | 2-Hydroxy-5-carboxymethylmuconate-Semialdehyde + H2O + Nicotinamide adenine dinucleotide → 5-Carboxymethyl-2-hydroxymuconate + 2 H+ + Nicotinamide adenine dinucleotide - reduced | default | 1.1.1.312, 1.2.1.60 | I6I11_08960 | -
CMHMI: 5 carboxymethyl 2 hydroxymuconate delta isomerase | 5-Carboxymethyl-2-hydroxymuconate → 5-Carboxy-2-oxohept-3-enedioate | default | 5.3.3.10 | - | -
HOPNTAL: 4-hydroxy-2-oxopentanoate aldolase | 4-Hydroxy-2-oxopentanoate → Acetaldehyde + Pyruvate | default | 4.1.2.n4, 4.1.3.39 | - | -
PCADYOX: Protocatechuate 3 4 dioxygenase | 3,4-Dihydroxybenzoate + O2 → Cis,cis-Butadiene-1,2,4-tricarboxylate + 2 H+ | default | 1.13.11.3 | - | -
MUCCY_kt: 3 carboxy cis cis muconate cycloisomerase | Cis,cis-Butadiene-1,2,4-tricarboxylate + H+ → 4-Carboxymuconolactone | default | 5.5.1.2 | - | -
4CMLCL_kt: 4-CARBOXYMUCONOLACTONE-DECARBOXYLASE-RXN | 4-Carboxymuconolactone + H+ → 5-Oxo-4,5-dihydrofuran-2-acetate + CO2 | default | 4.1.1.44 | - | -
OXOAEL: 3-oxoadipate enol-lactone hydrolase | 5-Oxo-4,5-dihydrofuran-2-acetate + H2O → 3-Oxoadipate + H+ | default | 3.1.1.24 | - | -